Organism: Homo sapiens

Regulation collected from pathway and interaction resources:
- Signalling regulators without a cited paper, each activates [this gene product]: IL12A, IL12B, IL12RB1, IL12RB2, JAK2, TYK2 [Wang]
- FOXP3 (Forkhead box protein P3) regulates transcription of [this gene product] [HTRIdb; PMID 20554955]
- NR3C1 (Glucocorticoid receptor) induces transcription of [this gene product] [HTRI, HTRIdb, DoRothEA confidence D; PMID 17180578]
- Binding partners, no direction known: [this gene product] [HINT, HPRD, InnateDB, Lit-BM-17; PMID 12819769, 12819770, 19059912, 10666226, 18951048]; NCL [HPRD, SPIKE; PMID 1860869, 16189514]

Intercellular roles and location: extracellular, intracellular, ligand, receptor, secreted, secreted enzyme, secreted peptidase, transmembrane

Target: GZMA
Identifier: P12544
Protein name: Granzyme A